MAP3K12 (Homo sapiens): relations recorded in INOH
Pathway Commons derived these pairs by rule from the database's reactions. Any PMIDs belong to those reactions, and may not test the pair. Where INOH names a whole class, such as kinases, every member is listed, tested or not.

MAP3K12 changes the state of AKT1 [PMID 13678960, 15996891, 16303314]; AKT2 [PMID 13678960, 15996891, 16303314]; AKT3 [PMID 13678960, 15996891, 16303314].
MAP3K12 controls phosphorylation of AKT1 [PMID 15996891, 16303314]; AKT2 [PMID 15996891, 16303314]; AKT3 [PMID 15996891, 16303314].